Source: MetaCyc pathway diagram

Processes:
1. trp + O2 => H+ + hydrogen peroxide + 2-imino-3-(indol-3-yl)propanoate
   catalysed by: StaO; NokA; VioA
2. hydrogen peroxide + 2 2-imino-3-(indol-3-yl)propanoate => 2 H2O + N-[2-(carboxylatoamino)-1,2-bis(1H-indol-3-yl)ethyl]carbamate
   catalysed by: StaD; VioB; NokB
3. H+ + N-[2-(carboxylatoamino)-1,2-bis(1H-indol-3-yl)ethyl]carbamate => chromopyrrolate + ammonium
4. chromopyrrolate + 2 NADH + 2 O2 + 4 H+ => 2 NAD+ + 3 H2O + K-252c + 2 CO2
   catalysed by: StaC; StaP; NokD; NokC
5. dTDP-L-ristosamine + K-252c => H+ + holyrine A + dTDP
   catalysed by: StaG
6. A(H2) + holyrine A + O2 => holyrine B + A + H2O
   catalysed by: StaN
7. holyrine B => H2O + 3'-O-demethyl-4'-N-demethyl-staurosporine
   catalysed by: StaN
8. SAM + 3'-O-demethyl-4'-N-demethyl-staurosporine => SAH + H+ + 3'-O-demethyl-staurosporine
   catalysed by: 3'-O-demethyl-4'-N-demethyl-staurosporine methyltransferase
9. SAM + 3'-O-demethyl-staurosporine => SAH + staurosporine + H+
   catalysed by: 3'-O-demethyl-staurosporine methyltransferase

This is the pathway staurosporine biosynthesis

Identifier: PWY-6346
